Molecules associated with ‘focal adhesion’ pathway
Exosomal microRNAs as potential biomarkers for cancer cell migration and prognosis in hepatocellular carcinoma patient-derived cell models. Ling-Xiang Yu, et al. Oncol Rep. 2019 Jan;41(1):257-269. PMC6278507, F6

Molecules associated with ‘focal adhesion’ pathway. Red block, genes and gene families. Blue and green, downregulated and upregulated miRNAs in the fast-migrated group, respectively. KEGG, Kyoto Encyclopedia of Genes and Genomes.

Automatic matches of the figure's words to Homo sapiens gene names (unchecked): RHOA, ILK, PTEN, JUN, SHE, GRB2
